HBV HBeAg to TLR2/4-NFKB signaling pathway
KEGG network element N00549, Homo sapiens
Type: Pathogen

Definition:
C -| MYD88

Steps:
(1) C inhibits MYD88.

Perturbants:
K23129 (C)  C; HBV capsid protein

Genes:
MYD88; MYD88, innate immune signal transduction adaptor (GeneID 4615)

Network maps:
Hepatocellular carcinoma (nt06263)
Hepatitis B virus (HBV) (nt06162)

Pathways:
Hepatitis B (hsa05161)

Diseases:
Hepatocellular carcinoma (H00048)

References:
Ortega-Prieto AM and Dorner M. Immune Evasion Strategies during Chronic Hepatitis B and C Virus Infection. Vaccines (Basel) 5:24 (2017) doi:10.3390/vaccines5030024
Bagheri V et al. Can Toll-Like Receptor (TLR) 2 be considered as a new target for immunotherapy against hepatitis B infection? Hum Immunol 75:549-54 (2014) doi:10.1016/j.humimm.2014.02.018
Zhang E and Lu M. Toll-like receptor (TLR)-mediated innate immune responses in the control of hepatitis B virus (HBV) infection. Med Microbiol Immunol 204:11-20 (2015) doi:10.1007/s00430-014-0370-1
